Profilin 2 complex

Organism: Homo sapiens

Subunits:
Actin, cytoplasmic 1 (ACTB, UniProt P60709). Actins are highly conserved proteins that are involved in various types of cell motility and are ubiquitously expressed in all eukaryotic cells.
Cytoplasmic FMR1-interacting protein 1 (CYFIP1, UniProt Q7L576). Component of the CYFIP1-EIF4E-FMR1 complex which binds to the mRNA cap and mediates translational repression. In the CYFIP1-EIF4E-FMR1 complex this subunit is an adapter between EIF4E and FMR1. Promotes the translation repression activity of FMR1 in brain probably by mediating its association with EIF4E and mRNA. Involved in formation of membrane ruffles and lamellipodia protrusions and in axon outgrowth. Binds to F-actin but not to RNA. Regulator of epithelial morphogenesis. May act as an invasion suppressor in cancers
Dynamin-1 (DNM1, UniProt Q05193), EC 3.6.5.5. Microtubule-associated force-producing protein involved in producing microtubule bundles and able to bind and hydrolyze GTP. Most probably involved in vesicular trafficking processes. Involved in receptor-mediated endocytosis.
Heat shock cognate 71 kDa protein (HSPA8, UniProt P11142). Acts as a repressor of transcriptional activation. Inhibits the transcriptional coactivator activity of CITED1 on Smad-mediated transcription. Chaperone. Component of the PRP19-CDC5L complex that forms an integral part of the spliceosome and is required for activating pre-mRNA splicing. May have a scaffolding role in the spliceosome assembly as it contacts all other components of the core complex. Binds bacterial lipopolysaccharide (LPS) et mediates LPS-induced inflammatory response, including TNF secretion by monocytes. Participates in the ER-associated degradation (ERAD) quality control pathway in conjunction with J domain-containing co-chaperones and the E3 ligase CHIP.
Nck-associated protein 1 (NCKAP1, UniProt Q9Y2A7). Part of the WAVE complex that regulates lamellipodia formation. The WAVE complex regulates actin filament reorganization via its interaction with the Arp2/3 complex. Actin remodeling activity is regulated by RAC1.
Profilin-2 (PFN2, UniProt P35080). Binds to actin and affects the structure of the cytoskeleton. At high concentrations, profilin prevents the polymerization of actin, whereas it enhances it at low concentrations. By binding to PIP2, it inhibits the formation of IP3 and DG.
Rho-associated protein kinase 2 (ROCK2, UniProt O75116), EC 2.7.11.1. Regulates the assembly of the actin cytoskeleton. Promotes formation of stress fibers and of focal adhesion complexes. Plays a role in smooth muscle contraction
Synapsin-1 (SYN1, UniProt P17600). Neuronal phosphoprotein that coats synaptic vesicles, binds to the cytoskeleton, and is believed to function in the regulation of neurotransmitter release. The complex formed with NOS1 and CAPON proteins is necessary for specific nitric-oxid functions at a presynaptic level.
Synapsin-2 (SYN2, UniProt Q92777). Neuronal phosphoprotein that coats synaptic vesicles, binds to the cytoskeleton, and is believed to function in the regulation of neurotransmitter release. May play a role in noradrenaline secretion by sympathetic neurons (By similarity).